MNXR194422: NNS virus cap methyltransferase

Reaction: 2 S-adenosyl-L-homocysteine (MNXM1102167) + a 5'-end (N(7)-methyl 5'-triphosphoguanosine)-(2'-O-methyladenylyl)-adenylyl-cytidylyl-adenosine in mRNA (MNXM1135024) = a 5'-end (5'-triphosphoguanosine)-adenylyl-adenylyl-cytidylyl-adenosine in mRNA (MNXM1135023) + 2 S-adenosyl-L-methionine (MNXM1363767)
Not balanced or not checked.
Compounds:
- S-adenosyl-L-homocysteine (MNXM1102167; chebi:57856), C14H20N6O5S, charge 0, SMILES NC1=NC=NC2=C1N=CN2[C@@H]1O[C@H](CSCC[C@H]([NH3+])C(=O)[O-])[C@@H](O)[C@H]1O
- a 5'-end (N(7)-methyl 5'-triphosphoguanosine)-(2'-O-methyladenylyl)-adenylyl-cytidylyl-adenosine in mRNA (MNXM1135024; rheaG:16798)
- a 5'-end (5'-triphosphoguanosine)-adenylyl-adenylyl-cytidylyl-adenosine in mRNA (MNXM1135023; rheaG:16797)
- S-adenosyl-L-methionine (MNXM1363767; chebi:59789), C15H23N6O5S, charge 1, SMILES C[S+](CC[C@H]([NH3+])C(=O)[O-])C[C@H]1O[C@@H](N2C=NC3=C2N=CN=C3N)[C@H](O)[C@@H]1O
EC numbers: 2.1.1.375 (NNS virus cap methyltransferase)

The same reaction in each source database:
- Rhea 65376: a 5'-end (5'-triphosphoguanosine)-adenylyl-adenylyl-cytidylyl-adenosine in mRNA + 2 S-adenosyl-L-methionine = a 5'-end (N(7)-methyl 5'-triphosphoguanosine)-(2'-O-methyladenylyl)-adenylyl-cytidylyl-adenosine in mRNA + 2 S-adenosyl-L-homocysteine + H(+)
